1D-myo-inositol hexakisphosphate + H2O = 1D-myo-inositol 1,2,3,4,5-pentakisphosphate + phosphate
Rhea reaction RHEA:68308

Left side:
- 1D-myo-inositol hexakisphosphate [myo-inositol hexakisphosphate(12−)]: CHEBI:58130; formula C6H6O24P6, charge -12; SMILES O=P([O-])([O-])O[C@H]1[C@H](OP(=O)([O-])[O-])[C@@H](OP(=O)([O-])[O-])[C@H](OP(=O)([O-])[O-])[C@@H](OP(=O)([O-])[O-])[C@H]1OP(=O)([O-])[O-]
- H2O [water]: CHEBI:15377; formula H2O, charge 0; SMILES O
Right side:
- 1D-myo-inositol 1,2,3,4,5-pentakisphosphate [1D-myo-inositol 1,2,3,4,5-pentakisphosphate(10−)]: CHEBI:177294; formula C6H7O21P5, charge -10; SMILES O=P([O-])([O-])O[C@@H]1[C@@H](OP(=O)([O-])[O-])[C@H](OP(=O)([O-])[O-])[C@@H](O)[C@H](OP(=O)([O-])[O-])[C@@H]1OP(=O)([O-])[O-]
- phosphate [hydrogenphosphate]: CHEBI:43474; formula HO4P, charge -2; SMILES O=P([O-])([O-])O
Reaction SMILES (left to right): O=P([O-])([O-])O[C@H]1[C@H](OP(=O)([O-])[O-])[C@@H](OP(=O)([O-])[O-])[C@H](OP(=O)([O-])[O-])[C@@H](OP(=O)([O-])[O-])[C@H]1OP(=O)([O-])[O-].[H]O[H]>>O=P([O-])([O-])O[C@@H]1[C@@H](OP(=O)([O-])[O-])[C@H](OP(=O)([O-])[O-])[C@@H](O)[C@H](OP(=O)([O-])[O-])[C@@H]1OP(=O)([O-])[O-].O=P([O-])([O-])O
Status: approved, chemically balanced.
Cross-references: EcoCyc RXN-10940; MetaCyc RXN-10940

Enzymes curated in Swiss-Prot (1 proteins, 1 organisms):
- Escherichia coli (strain K12): appA, Phytase AppA (P07102; physiological direction left-to-right; experimental; PMID:10696472, PMID:11035187, PMID:30712472, PMID:8387749)

Literature: PMID:11035187
